Organism: Armillaria mellea (Honey mushroom) (Agaricus melleus)

Member: Orsellinic acid synthase armB, gene armB, UniProt I3ZNU9, EC 2.3.1.-
  3 malonyl-CoA + acetyl-CoA + 2 H(+) => orsellinate + 3 CO2 + 4 CoA [RHEA:62972] PMID:23993460
  Evidence for the pathway: experimental (PMID:23993460)

Pathway: Secondary metabolite biosynthesis in Armillaria mellea (Honey mushroom) (Agaricus melleus).
